ATP6V1E1: pathway-derived functional interactions
Reactome functional interaction network. Organism: Homo sapiens.

- ATP6V1E1 is acted on by [activation] CASTOR1, CASTOR2, FLCN, FNIP1, FNIP2, SAMTOR, SESN1, SESN2.
- ATP6V1E1 is functionally linked, without direction, to [activation, inhibition] DEPDC5, ITFG2, KICS2, KPTN, MIOS, NPRL2, NPRL3, SEC13, SEH1L, SZT2, WDR24, WDR59.
- ATP6V1E1 is functionally linked, without direction, to [same complex, shared input] ATP6AP1, MLST8, MTOR, RHEB, RPTOR, SLC38A9.
- ATP6V1E1 is functionally linked, without direction, to [same complex] ATP6V0A1, ATP6V0A2, ATP6V0A4, ATP6V0B, ATP6V0C, ATP6V0D1, ATP6V0D2, ATP6V0E1, ATP6V0E2, ATP6V1A, ATP6V1B1, ATP6V1B2, ATP6V1C1, ATP6V1C2, ATP6V1D, ATP6V1F, ATP6V1G1, ATP6V1G2, ATP6V1G3, ATP6V1H, LAMTOR1, LAMTOR2, LAMTOR3, LAMTOR4, LAMTOR5, RRAGA, RRAGB, RRAGC, RRAGD, TCIRG1.
- ATP6V1E1 is inhibited by (-) [inhibition] SH3BP4.